Curated chemical-gene interactions, Comparative Toxicogenomics Database
Organism: Homo sapiens

The compound results in increased expression of protein:
- F3 (PMID 25569083)

Compound: histamine phosphate (MeSH C027556)
